PPI analyse of HD11 cells treated with hypoxia for 24 h
Functional and transcriptional responses of chicken macrophages to hypoxia. Duanduan Li, et al. Poult Sci. 2025 Dec;104(12). PMC12747202, F7

PPI analyse of HD11 cells treated with hypoxia for 24 h. (A)PPI network diagram and module identification constructed using HYP24 group DEGs. A color gradient shifting towards red indicates more significantly up-regulated DEGs, whereas a shift towards blue indicates more significantly down-regulated DEGs. Larger nodes correspond to genes with a higher number of connections to other nodes, while smaller nodes correspond to genes with fewer connections. The dashed areas emphasize five significant sub-networks and the significantly altered KEGG pathways enriched by the genes within these sub-networks (P < 0.05; Module I: yellow, Module II: red, Module III: pink, Module IV: blue, Module V: green). (B) Hub Genes selected via MCC topological analysis method

Possible Homo sapiens genes, matched automatically to the figure's text: MTOR, CDH1, CDH2, KDR, FGF2, MMP2, CXCL12, SRC, EFNB2, MMP9, TNF
